Proteins that act on one lipid class (a kind of Glycerolipids), from SwissLipids.
SMILES: [O-]P([O-])(=O)OCC(=O)COC([*])=O

Proteins acting on it or on its members in Saccharomyces cerevisiae (strain ATCC 204508 / S288c) (Baker's yeast): AYR1 (NADPH-dependent 1-acyldihydroxyacetone phosphate reductase)
Proteins acting on it or on its members in Mus musculus (Mouse): Agps (Alkyldihydroxyacetonephosphate synthase, peroxisomal)

This is 1-acylglycerone 3-phosphate.